OptFlux repository model AraGEM: Triose phosphate translocator (3-phosphoglycerate)
Organism: Arabidopsis thaliana
1 reaction and 1 gene.

- 3-Phospho-D-glycerate_c [cytosol] <-> 3-Phospho-D-glycerate_p [plastid]. TPT; APE2 (ACCLIMATION OF PHOTOSYNTHESIS TO ENVIRONMENT), encoded by APE2 [AT5G46110].